Organism: Homo sapiens

Regulation collected from pathway and interaction resources:
- NFKB1 (Nuclear factor NF-kappa-B p105 subunit) activates (majority of sources) or inhibits [this gene product] [TransmiR; PMID 26349979, 28039456]

Target: hsa-miR-1908-3p
Identifier: MIMAT0026916